Target: CYP2C18
Class: enzyme
Family: CYP2 family: drug metabolising subset
Genes: human CYP2C18

Ligands:
- compound 9 [PMID: 11606127] (inhibitor, inhibition; pIC50 5.5; human; PMID 11606127)